TIMM23B (Homo sapiens): relations recorded in Comparative Toxicogenomics Database

TIMM23B is affected by 17beta-estradiol [PMID 31614463]; N(alpha)-methyl-L-tryptophan [PMID 31054353]; avobenzone [PMID 31016361]; bisphenol A [PMID 34186270]; doxorubicin [PMID 29803840]; triclosan [PMID 30510588].